Automatic matches of the figure's words to Homo sapiens gene names (unchecked): PDPK1, JAK1, STAT3, NOS3, GSK3B, GAB1

Caption: Figure 3. Coupling of gp130 (blue, right) to cardiac protective signaling. Similar events pertain to LIFR (orange, left), but for simplicity are not shown. The scaffold protein Gab1 forms a central point of a signaling complex linking JAK1-p85 (the regulatory subunit of PI3K), SHP2-p85, and STAT3-p85. The PI3K catalytic subunit p110 is activated resulting in creation of phosphorylated phosphatidylinositol binding sites for AKT. Once at the membrane, AKT is activated by phosphorylation by phosphoinositide dependent protein kinase 1 (PDPK1) and mammalian target of rapamycin complex 2 (mTORC2). AKT plays a role in both the trigger and mediator phases of pre- and postconditiong.- The role of AKT in the mediator phase is illustrated here. AKT and ERK1/2 comprise the reperfusion injury salvage kinase (RISK) pathway. Both kinases phosphorylate and inhibit glycogen synthase kinase 3 β (GSK3β) leading to inhibition of mitochondrial permeability transition pore (MPTP) opening, which can cause cell death. ERK1/2 and AKT can inhibit GSK3β as well via nitric oxide synthase 3 (NOS3) activation. AKT also prevents MPTP opening by activating hexokinase II (HKII). Activation of STAT3 constitutes the survivor activating factor enhancement (SAFE) pathway for cardiac ischemic protection. Long-term STAT3 is thought to induce genes that are protective. A mitochondrial role for STAT3 has been proposed to explain short-term actions and may preferentially involve STAT3 phosphorylated on S727 (green circle). GAB1 and SHP2 are also linked to cardiac hypertrophy caused by the IL-6 type cytokines via ERK5 activation.
Paper: Differential STAT3 signaling in the heart. Carlos Zgheib, et al. JAKSTAT. 2012 Apr 1;1(2):101-110. PMC3670289, F3
Pathway figure: Differential STAT3 signaling in the heart
